Pathway figure: Functional pathway analysis of the 28-gene prognostic signature using Ingenuity Pathway Analysis
Paper: A Breast Cancer Prognostic Signature Predicts Clinical Outcomes in Multiple Tumor Types. Ying-Wooi Wan, et al. Oncol Rep. ;24(2):489-494. PMC3095949, Figure 3
Automatic matches of the figure's words to Homo sapiens gene names (unchecked): IGHA1, TMEM97, MMP12, HSPG2, FCAR, TM4SF1, KLRK1, MT1L, TXNRD1, BIK, S100P, INPPL1, CHUK, GBP1, HSP90AB1, KRT15, SLC25A5, RRM2, DUSP5, SP1, UBQLN2, PSMC3, NR3C1, TP53, DBF4, PMS2, CSTF1, MSH2, ERCC4, RAD52, WRN

Caption: Functional pathway analysis of the 28-gene prognostic signature using Ingenuity Pathway Analysis. The biological network showed genes interacting with the signature genes as reported in the literature.
